Hereditary neuralgic amyotrophy
KEGG disease H01131
Also called: Hereditary brachial plexus neuropathy
Category: Nervous system disease

Hereditary neuralgic amyotrophy (HNA) is an autosomal dominant peripheral neuropathy characterized by recurrent painful brachial plexus neuropathies with weakness and atrophy of arm muscles and sensory loss. HNA is triggered by environmental factors such as infection or parturition. It has been reported that HNA is caused by mutations in the gene septin 9. Septins are implicated in formation of the cytoskeleton, cell division and tumorigenesis.

## Genes
  SEPT9 (septin 9)

## Classification
  Human diseases in ICD-11 classification > 08 Diseases of the nervous system > Disorders of nerve root, plexus or peripheral nerves > Hereditary neuropathy > 8C20  Hereditary motor and sensory neuropathy

## Cross-references
  ICD-11: 8C20.Y
  ICD-10: G54.5
  MeSH: D020968
  OMIM: 162100

## References
  Kuhlenbaumer G et al. Mutations in SEPT9 cause hereditary neuralgic amyotrophy. Nat Genet 37:1044-6 (2005) doi:10.1038/ng1649
